One subsystem of iCstr1054FB23 (BioModels MODEL2304270001), a genome-scale metabolic model of Corynebacterium striatum: 12 reactions and 14 genes.

1. ATP phosphoribosyltransferase, EC 2.4.2.17
   ATP + 5-Phospho-alpha-D-ribose 1-diphosphate + 6 H+ => Diphosphate + 1-(5-Phosphoribosyl)-ATP  (default)
   Genes: I6I11_02445
   Rhea 18473, 18474; KEGG R01071; MetaNetX MNXR96132

2. Phosphoribosyl-ATP pyrophosphatase, EC 3.6.1.31
   H2O + 1-(5-Phosphoribosyl)-ATP => 7 H+ + Diphosphate + 1-(5-Phosphoribosyl)-AMP  (default)
   Genes: I6I11_02440
   Rhea 22828, 22829; KEGG R04035; MetaNetX MNXR103155

3. Phosphoribosyl-AMP cyclohydrolase, EC 3.5.4.19
   H2O + 1-(5-Phosphoribosyl)-AMP => 1-(5-Phosphoribosyl)-5-[(5-phosphoribosylamino)methylideneamino]imidazole-4-carboxamide  (default)
   Genes: I6I11_04435
   Rhea 20049, 20050; KEGG R04037; MetaNetX MNXR103154

4. 1-(5-phosphoribosyl)-5-[(5-phosphoribosylamino)methylideneamino)imidazole-4-carboxamide isomerase, EC 5.3.1.16
   1-(5-Phosphoribosyl)-5-[(5-phosphoribosylamino)methylideneamino]imidazole-4-carboxamide <=> 5-[(5-phospho-1-deoxyribulos-1-ylamino)methylideneamino]-1-(5-phosphoribosyl)imidazole-4-carboxamide  (default)
   Genes: I6I11_04450
   Rhea 15469, 15470; KEGG R04640; MetaNetX MNXR103169

5. Imidazole-glycerol-3-phosphate synthase, EC 2.4.2.-, 4.1.3.-
   L-Glutamine + 5-[(5-phospho-1-deoxyribulos-1-ylamino)methylideneamino]-1-(5-phosphoribosyl)imidazole-4-carboxamide => 5-Amino-1-(5-Phospho-D-ribosyl)imidazole-4-carboxamide + D-erythro-1-(Imidazol-4-yl)glycerol 3-phosphate + L-Glutamate + H+  (default)
   Genes: I6I11_04440 and I6I11_04455
   Rhea 24793, 24794; KEGG R04558; MetaNetX MNXR100811

6. Imidazoleglycerol-phosphate dehydratase, EC 4.2.1.19
   D-erythro-1-(Imidazol-4-yl)glycerol 3-phosphate => H2O + 3-(Imidazol-4-yl)-2-oxopropyl phosphate  (default)
   Genes: I6I11_04470
   Rhea 11040, 11041; KEGG R03457; MetaNetX MNXR100813

7. Histidinol-phosphate transaminase, EC 2.6.1.9
   L-Glutamate + 3-(Imidazol-4-yl)-2-oxopropyl phosphate => 2-Oxoglutarate + L-Histidinol phosphate  (default)
   Genes: I6I11_09870 or I6I11_04475
   Rhea 23744, 23745; KEGG R03243; MetaNetX MNXR95852

8. Histidinol-phosphatase, EC 3.1.3.15
   H2O + L-Histidinol phosphate => L-Histidinol + Phosphate  (default)
   Genes: I6I11_13235 or I6I11_04470
   Rhea 14465, 14466; KEGG R03013; MetaNetX MNXR100642

9. Histidase r, EC 4.3.1.3
   L-Histidine => Ammonium + Urocanate  (default)
   Genes: I6I11_01185
   Rhea 21232, 21233; KEGG R01168; MetaNetX MNXR100639

10. Urocanase, EC 4.2.1.49
   H2O + Urocanate => 4-Imidazolone-5-propanoate  (default)
   Genes: I6I11_01195
   Rhea 13101, 13102; KEGG R02914; MetaNetX MNXR105150

11. Imidazolonepropionase, EC 3.5.2.7
   4-Imidazolone-5-propanoate + H2O => N-Formimidoyl-L-glutamate  (default)
   Genes: I6I11_01200
   Rhea 23660, 23661; KEGG R02288; MetaNetX MNXR100896

12. Formimidoylglutamase, EC 3.5.3.8
   N-Formimidoyl-L-glutamate + H2O => Formamide + L-Glutamate  (default)
   Genes: I6I11_01175
   Rhea 22492, 22493; KEGG R02285; MetaNetX MNXR99593

Genes: I6I11_02445, I6I11_01175, I6I11_01185, I6I11_13235, I6I11_04470, I6I11_09870, I6I11_04475, I6I11_04440, I6I11_04455, I6I11_01200, I6I11_04435, I6I11_02440, I6I11_04450, I6I11_01195

Subsystem: Histidine metabolism